# Methandriol dipropionate
KEGG drug D08197
Also called: Anadiol (TN)

## Properties
Formula: C26H40O4
Exact mass: 416.2927
Mol weight: 416.5934

## Efficacy
Anabolic, Androgen receptor agonist

## Targets
NR3C4 (AR)

## Interactions
Drug interaction

## Class
Hormonal agent
DG01590  Androgen receptor agonist
DG01605  Anabolic steroid

## Classification
Drug groups > Hormonal agent > DG01590  Androgen receptor agonist > DG01605  Anabolic steroid > DG01276  Methandriol
Target-based classification of drugs > Nuclear receptors > Estrogen like receptors > 3-Ketosteroid receptor > NR3C4 (AR)

## Comment
Same as: C14634
Chemical structure group: DG01276

## Cross-references
CAS: 3593-85-9
PubChem: 96024887
ChEBI: 34835
LigandBox: D08197
NIKKAJI: J205.522H
